Reaction: (R)-1-Aminopropan-2-ol + Adenosyl cobyrinate hexaamide <-> H2O + Adenosyl cobinamide (SABIO-RK)